phillygenin
Homo sapiens, Comparative Toxicogenomics Database, MeSH C542294

Phillygenin results in decreased secretion of protein:
- ICAM1, IL1B, ITGAL, ITGB2, SELE, TNF (PMID 29740324)

Interactions in context:
- phillygenin inhibits the reaction [Lipopolysaccharides results in increased phosphorylation of MAPK1 protein] (PMID 29740324)

Effects on cell and tissue processes:
- phillygenin results in increased negative regulation of inflammatory response to antigenic stimulus, in Neutrophils (PMID 29740324)
- phillygenin results in increased negative regulation of leukocyte cell-cell adhesion, in Neutrophils (PMID 29740324)
